Candidate Homo sapiens genes, from OCR of the figure and alias matching: AKT3, AKT1, GSK3B, AKT2, AR

Caption: Model of the signaling pathway active in effect of DHT treatment in bladder cells. DHT interacts with AR, and translocates to nucleus to elicit transcriptional regulation of target gene. Note that DHT also stimulates activation of Akt kinase pathway. Akt kinase, after binding to plasma membrane is activated and stimulate AR/DHT complex to nucleus or/and regulate GSK-3β activity via its phosphorylation
Paper: Dihydrotestosterone increases the risk of bladder cancer in men. Dorota Gil, et al. Hum Cell. 2019;32(3):379-389. PMC6570698, F8
Pathway figure: Model of the signaling pathway active in effect of DHT treatment in bladder cells
